Organism: Homo sapiens

Steps (the source gives no order; links and order are inferred where one step's product is used by another):

Reaction 1: Complex assembly
glucocorticoid + TBP (NR3C1) -> glucocorticoid/glucocorticoid receptor
Where:
  glucocorticoid/glucocorticoid receptor = complex of glucocorticoid, TBP (NR3C1)
Leads to: step 2

Reaction 2: Complex assembly
2 glucocorticoid/glucocorticoid receptor -> glucocorticoid/glucocorticoid receptor/glucocorticoid/glucocorticoid receptor [cytoplasm]
Where:
  glucocorticoid/glucocorticoid receptor/glucocorticoid/glucocorticoid receptor = complex of 2 glucocorticoid, 2 TBP (NR3C1)
Leads to: step 5, step 4, step 6, step 3

Reaction 3
PI3K -> PI3K {active}
Catalyst: glucocorticoid/glucocorticoid receptor/glucocorticoid/glucocorticoid receptor [cytoplasm]
Where:
  PI3K = complex of PI3K regulatory subunit polypeptide 1 (PIK3R1), phosphatidylinositol-4,5-bisphosphate 3-kinase (PIK3CA)
  PI3K {active} = complex of PI3K regulatory subunit polypeptide 1 (PIK3R1), phosphatidylinositol-4,5-bisphosphate 3-kinase (PIK3CA)
Leads to: step 9

Reaction 4: Transport
glucocorticoid/glucocorticoid receptor/glucocorticoid/glucocorticoid receptor [cytoplasm] -> glucocorticoid/glucocorticoid receptor/glucocorticoid/glucocorticoid receptor [nucleus]
Leads to: step 16

Reaction 5
NF-kappa-B {form 2} -> NF-kappa-B {inactive}
Compartment: cytoplasm
Catalyst: glucocorticoid/glucocorticoid receptor/glucocorticoid/glucocorticoid receptor
Where:
  NF-kappa-B {form 2} = complex of p50, RELA
  NF-kappa-B {inactive} = complex of RELA, p50
Leads to: negative regulation of cell adhesion

Reaction 6
Annexin 1 (ANXA1) -> Annexin 1 (ANXA1) {active}
Catalyst: glucocorticoid/glucocorticoid receptor/glucocorticoid/glucocorticoid receptor [cytoplasm]

Reaction 7: Complex assembly
Ligand [extracellular region] + B2AR/G-alpha-s/G-gamma/G-beta/GDP -> G-gamma/G-beta/GTP + Ligand/B2AR/G-alpha-S
Where:
  Ligand = any of MIP-1beta (CCL4), NT (neurotransmitter), ET-1 (EDN1), gp120 (155971), CPI-17 activating receptor ligand, Epinephrine, Angiotensin II (AGT), fMLP, thrombofort (F2), SDF-1 (CXCL12), EOTAXIN (CCL11), Forskolin, befar (tn), Beta-adrenergic agonists
  B2AR/G-alpha-s/G-gamma/G-beta/GDP = complex of guanosine diphosphate, G-gamma (GNGT1), B2AR (ADRB2), G-alpha-S (GNAS), G-beta (GNB1)
  G-gamma/G-beta/GTP = complex of gtp, G-gamma (GNGT1), G-beta (GNB1)
  Ligand/B2AR/G-alpha-S = complex of B2AR (ADRB2), G-alpha-S (GNAS), Ligand
Leads to: step 8

Reaction 8
PI3K -> PI3K {active}
Catalyst: G-gamma/G-beta/GTP
Leads to: step 9

Reaction 9
PIP2 -> PIP3
Catalyst: PI3K {active}
Leads to: step 10

Reaction 10
PDK-1 (PDPK1) -> PDK-1 (PDPK1) {active}
Catalyst: PIP3
Leads to: step 11

Reaction 11
AKT (AKT1) -> AKT (AKT1) {active}
Catalyst: PDK-1 (PDPK1) {active}
Leads to: step 12, step 16

Reaction 12: Complex assembly
NOS III/Caveolin-1 -> NOS III (NOS3) [cytoplasm]
Catalyst: CaM/Ca ++ | AKT (AKT1) {active}
Where:
  NOS III/Caveolin-1 = complex of NOS III (NOS3), Caveolin-1 (CAV1)
  CaM/Ca ++ = complex of CaM, calcium
  CaM = any of Similar to CaM1, Similar to CaM2, CaM1, CaM2 (CAMK2B), CaM3, Similar to CaM3
Leads to: step 13

Reaction 13
NOS III (NOS3) -> NOS III (NOS3) {active}
Compartment: cytoplasm
Catalyst: CaM/Ca ++ | HSP90 (HSP90AA1)
Inhibited by: bradykinin/Bradykinin receptor B2
Where:
  bradykinin/Bradykinin receptor B2 = complex of Bradykinin receptor B2 (BDKRB2), bradykinin (KNG1)
Leads to: step 14, step 15

Reaction 14
Outputs: nitrogen monoxide
Compartment: cytoplasm
Catalyst: NOS III (NOS3) {active}
Leads to: vasodilation

Reaction 15
(s)-2-amino-5-guanidinovaleric acid [cytoplasm] -> 2-amino-5-ureidovaleric acid
Catalyst: NOS III (NOS3) {active} [cytoplasm]

Reaction 16: Gene expression
Product: ProANF
Activated by: glucocorticoid/glucocorticoid receptor/glucocorticoid/glucocorticoid receptor [nucleus] | AKT (AKT1) {active}
Leads to: step 17

Reaction 17
ProANF -> ANF (NPPA) [extracellular region]
Catalyst: Corin

Members (26): 155971, ADRB2, AGT, AKT1, ANXA1, BDKRB2, CAMK2B, CAV1, CCL11, CCL4, CORIN, CXCL12, EDN1, F2, GNAS, GNB1, GNGT1, HSP90AA1, KNG1, NOS3, NPPA, NR3C1, PDPK1, PIK3CA, PIK3R1, RELA

These steps make up the pathway: corticosteroids and cardioprotection
BioCarta (as imported by the Pathway Interaction Database) gcrpathway

Outcomes:
- neutrophil chemotaxis: activated by: Annexin 1 (ANXA1)
- negative regulation of cell adhesion: activated by: NF-kappa-B {inactive}
- vasodilation: activated by: nitrogen monoxide